MNXR114714: dTDP-4-hydroxyamino-4,6-dideoxy-alpha-D-glucose:calicheamicinone 4-hydroxyamino-4,6-dideoxy-alpha-D-glucosyltransferase

Reaction: dTDP (MNXM152) + Calicheamicin T0 (MNXM164659) + 3 H(+) (MNXM1) = dTDP-4-hydroxyamino-4,6-dideoxy-alpha-D-glucose (MNXM164747) + Calicheamicinone (MNXM167373)
Mass and charge balanced.
EC numbers: 2.4.1.-

The same reaction in each source database:
- KEGG R11417 (dTDP-4-hydroxyamino-4,6-dideoxy-alpha-D-glucose:calicheamicinone 4-hydroxyamino-4,6-dideoxy-alpha-D-glucosyltransferase): dTDP-4-hydroxyamino-4,6-dideoxy-alpha-D-glucose + Calicheamicinone <=> dTDP + Calicheamicin T0
